iECDH1ME8569_1439: type IV lipoteichoic acid biosynthesis (S. pneumoniae)
Organism: Escherichia coli DH1
1 reaction.
The model file names no subsystems; reactions are grouped by the subsystem or pathway that their identifiers have in BiGG, VMH, KEGG or MetaCyc, so a group may be only a fragment of its pathway.

Boundary reactions, extracellular space, leaves the system: Choline.